MNXR135299: R04155

Reaction: Apoferritin + Fe = Transferrin[Fe(III)]2
Not balanced or not checked.
Compounds:
- Apoferritin (MNXM10729; chebi:2784)
- Fe (MNXM726710; chebi:18248), Fe, charge 0, SMILES [Fe]
- Transferrin[Fe(III)]2 (MNXM20152; keggC:C03179)

The same reaction in each source database:
- ModelSEED rxn06605 (R04155): Transferrin[Fe(III)]2 = Fe + Apoferritin
